Organism: Homo sapiens
Source: CollecTRI2
Regulator class: DNA-binding transcription factor
Content: signed links from curated resources and from text mining of abstracts (ExTRI2); counts in brackets are statements of an increase or a decrease

Activated targets (122):
- A2M (alpha-2-macroglobulin): ExTRI2, TFactS; PMID 9731707, 17565389
- MYC (MYC proto-oncogene, bHLH transcription factor): ExTRI2 (3 up, 0 down); PMID 37009825, 18550772
- AICDA (activation induced cytidine deaminase): ExTRI2; PMID 11673510
- STAR (steroidogenic acute regulatory protein): ExTRI2 (2 up, 0 down); PMID 34967898
- PITX1 (paired like homeodomain 1): TFactS; PMID 16293640
- APOC3 (apolipoprotein C3): ExTRI2, GEREDB (2 up, 0 down); PMID 16584384
- PTK6 (protein tyrosine kinase 6): ExTRI2; PMID 17997837
- GCK (glucokinase): ExTRI2 (3 up, 0 down); PMID 10830280, 37182789
- PRLR (prolactin receptor): ExTRI2, TFactS, NTNU Curated (2 up, 0 down); PMID 10373481
- ERVW-1 (endogenous retrovirus group W member 1, envelope): ExTRI2; PMID 29377304
- KLK8 (kallikrein related peptidase 8): TFactS; PMID 16293640
- CSN2 (casein beta): ExTRI2, TFactS, NTNU Curated (8 up, 0 down); PMID 18583090, 9341115, 10830280, 12869640, 10428824, 10358045, 16584384, 8943229 and 2 more
- KAT8 (lysine acetyltransferase 8): ExTRI2 (2 up, 0 down); PMID 26388045
- ESR1 (estrogen receptor 1): ExTRI2, TRRUST, TFactS, DoRothEA_A (5 up, 0 down); PMID 11731618, 31230596, 12670737
- HMGCR (3-hydroxy-3-methylglutaryl-CoA reductase): TFactS; PMID 16293640
- HP (haptoglobin): ExTRI2, GEREDB; PMID 12153141, 19545490
- SOCS6 (suppressor of cytokine signaling 6): ExTRI2; PMID 22125600
- BCL2 (BCL2 apoptosis regulator): ExTRI2, GEREDB (3 up, 0 down); PMID 16741510, 18793823, 28219718, 12496402
- CDKN1A (cyclin dependent kinase inhibitor 1A): ExTRI2, NTNU Curated (6 up, 0 down); PMID 18793823, 21038417, 11781356, 37009825
- HSPB1 (heat shock protein family B (small) member 1): ExTRI2, GEREDB (3 up, 0 down); PMID 16527988
- PVT1 (Pvt1 oncogene): ExTRI2; PMID 37392551
- ID2 (inhibitor of DNA binding 2): ExTRI2; PMID 30066954
- IGFBP3 (insulin like growth factor binding protein 3): ExTRI2 (5 up, 0 down); PMID 37162340, 14761873, 28495324, 26670721
- SST (somatostatin): ExTRI2; PMID 15796771
- BCL2L1 (BCL2 like 1): ExTRI2, TRRUST, TFactS, DoRothEA_A (11 up, 2 down); PMID 20585448, 11756417, 25302990, 22729867, 16959781, 26153644, 24836440, 27035235 and 4 more
- SOCS2 (suppressor of cytokine signaling 2): ExTRI2, TFactS, GEREDB (8 up, 0 down); PMID 16293640, 10630411, 17008382, 27900634, 21980433, 31230596, 14761873, 20702579 and 1 more
- SOCS3 (suppressor of cytokine signaling 3): ExTRI2, TFactS (8 up, 0 down); PMID 10359822, 35469842, 10630411, 36084327, 14761873, 16306356
- SLC10A1 (solute carrier family 10 member 1): ExTRI2; PMID 16584384
- KRT17 (keratin 17): TFactS; PMID 16293640
- IFNG (interferon gamma): ExTRI2, TRRUST, TFactS, CytReg, DoRothEA_A (4 up, 0 down); PMID 15528362, 12759422, 29474442, 15271977, 22789848, 9398404
- IGFALS (insulin like growth factor binding protein acid labile subunit): ExTRI2 (2 up, 0 down); PMID 37162340, 20702579, 26670721
- SSR3 (signal sequence receptor subunit 3): TFactS; PMID 16293640
- CYP2D6 (cytochrome P450 family 2 subfamily D member 6 (gene/pseudogene)): ExTRI2 (3 up, 3 down); PMID 15539409, 23169610, 22978700, 10066807, 32171179, 10462534, 16782765, 10585399
- IL5 (interleukin 5): ExTRI2; PMID 10666213
- IGF1 (insulin like growth factor 1): ExTRI2, HTRI, TRRUST, TFactS, GEREDB, DoRothEA_A (61 up, 3 down); PMID 15677453, 22419735, 20378540, 20139685, 18276757, 12682066, 16141355, 14532269 and 47 more
- PRL (prolactin): ExTRI2 (3 up, 1 down); PMID 12050218, 11517172, 17287404
- CD72 (CD72 molecule): ExTRI2; PMID 36989375
- TH (tyrosine hydroxylase): ExTRI2; PMID 11517172
- CSF2 (colony stimulating factor 2): ExTRI2, CytReg (3 up, 0 down); PMID 24204704, 37564209
- JCHAIN (joining chain of multimeric IgA and IgM): ExTRI2; PMID 36989375
- PSAP (prosaposin): TFactS; PMID 16293640
- MSTN (myostatin): ExTRI2 (2 up, 0 down); PMID 31230596, 19047209
- SYP (synaptophysin): ExTRI2; PMID 23906478
- STAT5A (signal transducer and activator of transcription 5A): ExTRI2 (2 up, 0 down); PMID 22775396, 11731617, 23457589
- DPF3 (double PHD fingers 3): ExTRI2; PMID 24155890
- GH1 (growth hormone 1): ExTRI2; PMID 9207075
- CD84 (CD84 molecule): TFactS; PMID 16293640
- CSN1S1 (casein alpha s1): TFactS; PMID 16293640
- GGH (gamma-glutamyl hydrolase): ExTRI2 (2 up, 0 down); PMID 17287404, 10752065
- PAX5 (paired box 5): ExTRI2, TFactS (2 up, 0 down); PMID 12811842, 15944278
- TF (transferrin): ExTRI2; PMID 30301793
- IL7R (interleukin 7 receptor): ExTRI2; PMID 34839177
- AKR1A1 (aldo-keto reductase family 1 member A1): ExTRI2; PMID 11414683, 12454009
- GRK5 (G protein-coupled receptor kinase 5): TFactS; PMID 16293640
- PRF1 (perforin 1): TFactS, DoRothEA_A (2 up, 0 down); PMID 10072525
- GRB10 (growth factor receptor bound protein 10): TFactS; PMID 16293640
- RAD51 (RAD51 recombinase): TFactS; PMID 16398215
- CXCL9 (C-X-C motif chemokine ligand 9): CytReg; PMID 9680354
- CCNE2 (cyclin E2): ExTRI2; PMID 35411230
- CYP8B1 (cytochrome P450 family 8 subfamily B member 1): GEREDB; PMID 15539409
- SLPI (secretory leukocyte peptidase inhibitor): TFactS; PMID 16293640
- FGF2 (fibroblast growth factor 2): ExTRI2, GEREDB (3 up, 0 down); PMID 16527988
- CCND2 (cyclin D2): ExTRI2, TFactS (2 up, 1 down); PMID 11160217, 12586844, 15067053
- MED22 (mediator complex subunit 22): TFactS; PMID 16293640
- AR (androgen receptor): ExTRI2; PMID 31230596
- PIM1 (Pim-1 proto-oncogene, serine/threonine kinase): ExTRI2, DoRothEA_A (3 up, 1 down); PMID 14701862, 9417042, 15067053
- TGFB1 (transforming growth factor beta 1): ExTRI2; PMID 34716993
- RET (ret proto-oncogene): ExTRI2; PMID 20639532
- OSM (oncostatin M): TFactS, CytReg, DoRothEA_A (5 up, 0 down); PMID 10556323, 8605875
- MYD88 (MYD88 innate immune signal transduction adaptor): TFactS; PMID 7567467
- IL9 (interleukin 9): CytReg (4 up, 0 down); PMID 23376058, 24550509
- TNF (tumor necrosis factor): ExTRI2; PMID 22789848
- AKT1 (AKT serine/threonine kinase 1): ExTRI2; PMID 30790510
- MEF2C (myocyte enhancer factor 2C): Pavlidis2021; PMID 21261500
- ERVFRD-1 (endogenous retrovirus group FRD member 1, envelope): ExTRI2 (2 up, 0 down); PMID 29377304
- RASD1 (ras related dexamethasone induced 1): ExTRI2, NTNU Curated (6 up, 0 down); PMID 22700767
- IL10 (interleukin 10): ExTRI2, CytReg (4 up, 1 down); PMID 18768844, 34716993, 22789848
- GCM1 (GCM transcription factor 1): ExTRI2; PMID 29377304
- PPARG (peroxisome proliferator activated receptor gamma): ExTRI2, GEREDB, NTNU Curated (5 up, 3 down); PMID 15070854, 17148664, 12588773, 21431790, 23576576, 16777921, 26388045
- IL4 (interleukin 4): ExTRI2, CytReg (2 up, 0 down); PMID 18820682, 10666213
- ACKR1 (atypical chemokine receptor 1 (Duffy blood group)): ExTRI2 (2 up, 0 down); PMID 31817755
- CHGB (chromogranin B): ExTRI2; PMID 29377304
- CYP2C18 (cytochrome P450 family 2 subfamily C member 18): ExTRI2 (4 up, 1 down); PMID 12089354, 15591245, 17239351, 12933671, 16782765, 17682071, 17332060, 23077183 and 1 more
- C4A (complement C4A (Chido/Rodgers blood group)): ExTRI2; PMID 22801370
- IL6ST (interleukin 6 cytokine family signal transducer): TFactS, DoRothEA_A (2 up, 0 down); PMID 9169475
- FCGR1A (Fc gamma receptor Ia): ExTRI2, TFactS, DoRothEA_A (2 up, 0 down); PMID 10820245, 8695838
- SPARC (secreted protein acidic and cysteine rich): ExTRI2; PMID 23071812
- CISH (cytokine inducible SH2 containing protein): ExTRI2, TFactS (5 up, 0 down); PMID 11696536, 16125365, 26034073, 14761873, 31230596, 20702579, 10630411
- HSP90AA1 (heat shock protein 90 alpha family class A member 1): ExTRI2, GEREDB (3 up, 0 down); PMID 19014541, 22552610, 26416415
- TLR2 (toll like receptor 2): TFactS; PMID 11254708
- FUBP1 (far upstream element binding protein 1): TFactS; PMID 16293640
- PIP (prolactin induced protein): ExTRI2; PMID 37759471
- CDKN2B (cyclin dependent kinase inhibitor 2B): ExTRI2; PMID 21038417
- NOS2 (nitric oxide synthase 2): ExTRI2 (2 up, 0 down); PMID 30790510
- LONP1 (lon peptidase 1, mitochondrial): TFactS; PMID 15528381
- GLUL (glutamate-ammonia ligase): TFactS; PMID 17006929
- EGFR (epidermal growth factor receptor): ExTRI2, TFactS, GEREDB (2 up, 0 down); PMID 20639532
- IL2 (interleukin 2): ExTRI2; PMID 22789848
- LCN2 (lipocalin 2): Pavlidis2021; PMID 19229297
- SERPINB6 (serpin family B member 6): ExTRI2, GEREDB (2 up, 0 down); PMID 8636096
- FOXP3 (forkhead box P3): ExTRI2 (5 up, 0 down); PMID 32646440, 23773921, 17130555, 34277517, 16920911, 34716993
- AGT (angiotensinogen): ExTRI2, NTNU Curated (8 up, 0 down); PMID 19220857, 14726487
- CHORDC1 (cysteine and histidine rich domain containing 1): TFactS; PMID 16293640
- AURKA (aurora kinase A): ExTRI2, NTNU Curated; PMID 22729867, 25302990
- MAF (MAF bZIP transcription factor): Pavlidis2021 (2 up, 0 down); PMID 21876034
- CXCL8 (C-X-C motif chemokine ligand 8): ExTRI2, GEREDB (3 up, 0 down); PMID 19349617
- TXNRD3 (thioredoxin reductase 3): TFactS; PMID 16293640
- SPRR2A (small proline rich protein 2A): TFactS; PMID 16293640
- CCND1 (cyclin D1): ExTRI2, TRRUST, TFactS, GEREDB, DoRothEA_A (10 up, 2 down); PMID 14645506, 16155412, 18550772, 25302990, 23504816, 20372799, 22919439, 18695876 and 1 more
- MUC1 (mucin 1, cell surface associated): TFactS, DoRothEA_A (2 up, 0 down); PMID 11084045
- OVOL1 (ovo like transcriptional repressor 1): ExTRI2; PMID 29377304
- ESR2 (estrogen receptor 2): ExTRI2, TRRUST, DoRothEA_A (2 up, 0 down); PMID 11731618, 12670737
- ERBB2 (erb-b2 receptor tyrosine kinase 2): ExTRI2 (3 up, 0 down); PMID 26648017
- ANP32A (acidic nuclear phosphoprotein 32 family member A): TFactS; PMID 16293640
- SSPOP (SCO-spondin, pseudogene): TFactS; PMID 16293640
- IL2RA (interleukin 2 receptor subunit alpha): ExTRI2, TFactS, DoRothEA_A; PMID 8943338, 23773921
- SERPINA3 (serpin family A member 3): ExTRI2; PMID 12682066, 20702579
- CD80 (CD80 molecule): ExTRI2; PMID 24523507
- CYP21A2 (cytochrome P450 family 21 subfamily A member 2): ExTRI2; PMID 10066807
- RGS16 (regulator of G protein signaling 16): TFactS; PMID 16293640
- CD9 (CD9 molecule): ExTRI2; PMID 34320169
- DPAGT1 (dolichyl-phosphate N-acetylglucosaminephosphotransferase 1): TFactS; PMID 12649593

Repressed targets (32):
- NR3C1 (nuclear receptor subfamily 3 group C member 1): ExTRI2 (0 up, 2 down); PMID 19393990, 21508514
- TBX21 (T-box transcription factor 21): ExTRI2; PMID 32281944
- STAT3 (signal transducer and activator of transcription 3): ExTRI2; PMID 29474442
- TRIM24 (tripartite motif containing 24): ExTRI2; PMID 17412818
- TOX (thymocyte selection associated high mobility group box): ExTRI2; PMID 17412818
- CYP2A13 (cytochrome P450 family 2 subfamily A member 13): ExTRI2 (1 up, 1 down); PMID 10462534, 15539409
- MYB (MYB proto-oncogene, transcription factor): ExTRI2 (2 up, 2 down); PMID 36870690
- STAT1 (signal transducer and activator of transcription 1): ExTRI2; PMID 29474442
- CYP2E1 (cytochrome P450 family 2 subfamily E member 1): ExTRI2; PMID 23548611
- CYP2J2 (cytochrome P450 family 2 subfamily J member 2): ExTRI2; PMID 26493931
- IRF1 (interferon regulatory factor 1): ExTRI2, GEREDB (0 up, 6 down); PMID 9341115, 10628751, 11022129
- IL13 (interleukin 13): CytReg; PMID 18820682
- CD86 (CD86 molecule): ExTRI2; PMID 37813864
- TNFSF10 (TNF superfamily member 10): CytReg (1 up, 1 down); PMID 24497979
- CYP3A4 (cytochrome P450 family 3 subfamily A member 4): ExTRI2; PMID 10066807
- ITGB1 (integrin subunit beta 1): ExTRI2; PMID 33556719
- HSD17B2 (hydroxysteroid 17-beta dehydrogenase 2): ExTRI2; PMID 22529366
- LEP (leptin): ExTRI2; PMID 10486277
- FOXO1 (forkhead box O1): ExTRI2; PMID 37182789
- MMP2 (matrix metallopeptidase 2): ExTRI2; PMID 33556719
- PPARA (peroxisome proliferator activated receptor alpha): ExTRI2 (0 up, 3 down); PMID 12127257
- RUNX2 (RUNX family transcription factor 2): ExTRI2 (1 up, 1 down); PMID 24470975, 23071812
- FABP4 (fatty acid binding protein 4): ExTRI2 (0 up, 2 down); PMID 12683938, 26388045
- SOD2 (superoxide dismutase 2): ExTRI2; PMID 30790510
- GPT (glutamic--pyruvic transaminase): ExTRI2 (0 up, 2 down); PMID 8090165
- EHHADH (enoyl-CoA hydratase and 3-hydroxyacyl CoA dehydrogenase): ExTRI2 (0 up, 2 down); PMID 12127257
- CEBPA (CCAAT enhancer binding protein alpha): ExTRI2; PMID 26388045
- CUX2 (cut like homeobox 2): ExTRI2; PMID 17412818
- CYP4A11 (cytochrome P450 family 4 subfamily A member 11): ExTRI2; PMID 12127257
- BCL6 (BCL6 transcription repressor): ExTRI2, TRRUST, TFactS, GEREDB, DoRothEA_A (4 up, 3 down); PMID 16819511, 15711548, 19797429, 37182789
- CASP3 (caspase 3): ExTRI2; PMID 18687707
- IGFBP1 (insulin like growth factor binding protein 1): ExTRI2, GEREDB (0 up, 3 down); PMID 17426286

Targets with no sign in the literature, given a positive sign by the database's default rules (28):
- ADAM12 (ADAM metallopeptidase domain 12): ExTRI2; PMID 35610640
- AKR1C1 (aldo-keto reductase family 1 member C1): GEREDB; PMID 15471942
- BMP2 (bone morphogenetic protein 2): ExTRI2; PMID 21592969
- CAT (catalase): ExTRI2; PMID 12127257
- CCND3 (cyclin D3): DoRothEA_A
- CD4 (CD4 molecule): GEREDB; PMID 16920911
- CDK6 (cyclin dependent kinase 6): ExTRI2; PMID 36777512
- CDKN1B (cyclin dependent kinase inhibitor 1B): ExTRI2; PMID 18793823
- CEL (carboxyl ester lipase): TRRUST, TFactS, DoRothEA_A; PMID 9841868
- CITED2 (Cbp/p300 interacting transactivator with ED-rich tail 2): TFactS
- CYP21A1P (cytochrome P450 family 21 subfamily A member 1, pseudogene): NTNU Curated; PMID 11562369
- CYP4F3 (cytochrome P450 family 4 subfamily F member 3): ExTRI2; PMID 19689247
- DCTN6 (dynactin subunit 6): ExTRI2; PMID 18793823
- EMP1 (epithelial membrane protein 1): ExTRI2; PMID 17008382
- EPHA8 (EPH receptor A8): ExTRI2; PMID 9880255
- FZD4 (frizzled class receptor 4): ExTRI2; PMID 17008382
- GHR (growth hormone receptor): ExTRI2; PMID 16782765
- IFI16 (interferon gamma inducible protein 16): ExTRI2; PMID 26185770
- IGF1R (insulin like growth factor 1 receptor): ExTRI2; PMID 15055356, 20372799
- IL2RB (interleukin 2 receptor subunit beta): ExTRI2; PMID 14701862
- LCK (LCK proto-oncogene, Src family tyrosine kinase): ExTRI2; PMID 9880255
- MET (MET proto-oncogene, receptor tyrosine kinase): TFactS
- PTK2 (protein tyrosine kinase 2): ExTRI2; PMID 18793823
- RNMT (RNA guanine-7 methyltransferase): TFactS
- SLC2A9 (solute carrier family 2 member 9): ExTRI2; PMID 27807007
- UCP2 (uncoupling protein 2): ExTRI2; PMID 27150070
- VEGFA (vascular endothelial growth factor A): ExTRI2; PMID 18793823
- ZNF395 (zinc finger protein 395): TFactS

Regulator: STAT5B (signal transducer and activator of transcription 5B)
